tautomycetin biosynthetic gene cluster from Streptomyces griseochromogenes (MIBiG BGC0000158)

Organism: Streptomyces griseochromogenes (NCBI taxon 68214)
Biosynthetic class: PKS, Type I
Locus: EU035755.1. Evidence linking the locus to the compound: Knock-out studies
Annotation: completeness complete, quality questionable.

Compounds
- tautomycetin: C33H50O10, 606.3404 Da; SMILES CC/C(=C\C(=O)C[C@H](C)C[C@@H](C)CC[C@@H]([C@H](C)C(=O)C[C@H]([C@H](C)[C@@H](C)OC(=O)C[C@H](C1=C(C(=O)OC1=O)C)O)O)O)/C=C; bioactivity: antifungal, cytotoxic, inhibitor; database ids pubchem:16759609

Assembly line
Module 0 on ttnA (PKS modular): ketosynthase - acyltransferase - ACP
Module 1 on ttnA (PKS modular): ketosynthase - acyltransferase - dehydratase - ketoreductase - ACP
Module 2 on ttnA (PKS modular): ketosynthase - acyltransferase - ketoreductase - ACP
Module 3 on ttnA (PKS modular): ketosynthase - acyltransferase - dehydratase - ketoreductase - ACP
Module 4 on ttnA (PKS modular): ketosynthase - acyltransferase - dehydratase - ketoreductase - ACP
Module 5 on ttnA (PKS modular): ketosynthase - acyltransferase - dehydratase - enoylreductase - ketoreductase - ACP
Module 6 on ttnB (PKS modular): ketosynthase - acyltransferase - dehydratase - enoylreductase - ketoreductase - ACP
Module 7 on ttnB (PKS modular): ketosynthase - acyltransferase - dehydratase - enoylreductase - ketoreductase - ACP
Module 8 on ttnB (PKS modular): ketosynthase - acyltransferase - dehydratase - ketoreductase - ACP
Module 9 on ttnB (PKS modular): ketosynthase - acyltransferase - ketoreductase - thioesterase - ACP

Genes, in cluster order
- ABV91285.1: probable transposase. predicted role: other
- ttnQ (ABV91302.1): regulator. role: regulation (shown by knock-out)
- ttnJ (ABV91295.1): putative multidrug transporter. predicted role: transport
- ttnI (ABV91294.1): cytochrome P450. role: tailoring (shown by knock-out); domains p450
- ttnR (ABV91303.1): MmgE/PrpD family protein. role: tailoring (shown by knock-out)
- ttnS (ABV91304.1): putative cyclase
- ttnH (ABV91293.1): probable thioesterase. predicted role: biosynthetic, additional; domain order Thioesterase
- ttnG (ABV91292.1): putative transcriptional regulator. predicted role: regulatory
- ttnF (ABV91291.1): dehydratase. role: tailoring (shown by knock-out)
- ttnE (ABV91290.1): predicted crotonyl-CoA reductase. predicted role: biosynthetic, additional; domain order PKS_ER
- ttnD (ABV91289.1): decarboxylase. role: tailoring (shown by knock-out)
- ttnC (ABV91288.1): decarboxylase. role: tailoring (shown by knock-out); domains Flavoprotein
- ttnB (ABV91287.1): type I modular polyketide synthase. predicted role: biosynthetic; domain order PKS_KS(Modular-KS) - PKS_AT - PKS_DH - PKS_ER - PKS_KR - PKS_PP - PKS_KS(Modular-KS) - PKS_AT - PKS_DH - PKS_ER - PKS_KR - PKS_PP - PKS_KS(Modular-KS) - PKS_AT - PKS_DH - PKS_KR - PKS_PP - PKS_KS(Modular-KS) - PKS_AT - PKS_KR - PKS_PP - Thioesterase
- ttnA (ABV91286.1): type I modular polyketide synthase. role: scaffold biosynthesis (shown by knock-out); domain order PKS_KS(Hybrid-KS) - PKS_AT - ACP - PKS_KS(Modular-KS) - PKS_AT - PKS_DH - PKS_KR - PKS_PP - PKS_KS(Modular-KS) - PKS_AT - PKS_KR - PKS_PP - PKS_KS(Modular-KS) - PKS_AT - PKS_DH - PKS_KR - PKS_PP - PKS_KS(Modular-KS) - PKS_AT - PKS_DH - PKS_KR - PKS_PP - PKS_KS(Modular-KS) - PKS_AT - PKS_DH - PKS_ER - PKS_KR - ACP
- ttnK (ABV91296.1): putative type B carboxylesterase
- ttnP (ABV91301.1): acyl-CoA transferases. role: precursor biosynthesis (shown by knock-out)
- ttnO (ABV91300.1): probable citrate lyase beta subunit
- ttnN (ABV91299.1): conserved hypothetical protein
- ttnM (ABV91298.1): predicted hydroxylase. role: tailoring (shown by knock-out); domain order TauD
- ttnL (ABV91297.1): conserved hypothetical protein
- ABV91284.1: putative glycosyl transferase

References: PMID 19191560, PMID 20426415, PMID 21276943, PMID 22339318